Glucose metabolic crosstalk and regulation in brain function and diseases
Glucose metabolic crosstalk and regulation in brain function and diseases. Shuai Zhang, et al. Prog Neurobiol. ;204:102089-102089. PMC8380002, F6

Signaling pathways that modulate cerebral glucose metabolism. Frizzled receptors located in the cellular membrane can conjugate with Wnt ligands to activate the GSK-3β/AMPK/GLUTs pathway or GSK-3β/AMPK/TSC/mTOR pathway, which regulate glucose uptake and metabolism. Moreover, insulin can activate the PI3K/AKT pathway to modulate glucose metabolism. LRPs assist both frizzled receptors and insulin receptors to bind to their ligands. LRP, lipoprotein receptor-related protein; NO, nitric oxide; GSK-3β, glycogen synthase kinase; AMPK, AMP-activated protein kinase; GLUT, glucose transporter; TSC, Tuberous sclerosis; Rheb, Ras homolog enriched in the brain; mTOR, mammalian target of rapamycin; Hif-1α, hypoxia-inducible factor 1α.

Candidate Homo sapiens genes, from OCR of the figure and alias matching: LRP6, RHEB, WNT3A, GSK3B, TSC2, TSC1, WNT5A, HIF1A, LRP1
